EC 3.4.14.5: dipeptidyl-peptidase IV (BRENDA) (part 22 of 33)
Reaction: release of an N-terminal dipeptide, Xaa-Yaa-/-Zaa-, from a polypeptide, preferentially when Yaa is Pro, provided Zaa is neither Pro nor hydroxyproline

Protein in Rattus norvegicus: studied in [Tiruppathi 1990, Ogata 1989, Reuter 1989, Hong 1989, Piazza 1989, Kikuchi 1988, Yamashita 1988, Hartel 1987, Hanski 1986, Bartles 1985, Umezawa 1984, Heins 1984, Miura 1983, Erickson 1983, Bella 1982, Kyouden 1992, Volk 1983, Ikehara 1994, Rosenblum 2003, Abe 2005, Sakashita 2006, Kim 2005, Kondo 2007a, Kondo 2007b, Sakashita 2007]; studied in [Kondo 2008, Coumar 2007, Yoshida 2007, Kim 2007, Biftu 2007a, Koo 2007, Biftu 2007b, Chen 2007, Corbett 2007, Edmondson 2008, Jackson 2008, Raun 2007, Drucker 2007, Beconi 2007, Green 2006b, Zhai 2007, Madar 2006, Feng 2007, Kim 2008a, Jackson 2007, Zhai 2006, Matsuyama-Yokono 2008, Jost 2009, Eckhardt 2008, Tsai 2009a]; studied in [Tsai 2009b, Lee 2008, Forssmann 2008, Connolly 2008, Fuchs 2009, Thomas 2008, Michel 2008, Kirino 2009a, Nordhoff 2009a, Gupta 2009b, Yeh 2010, Krupina 2009, Luft 2010, Kiraly 2009, Kirino 2009b, Arscott 2009, Ikuma 2015, Gomez 2013, Röhnert 2012]; male Wistar rats [Cohen 2004]; Dpp4 (P14740) [Dobers 2000, Longenecker 2006, Bilodeau 2006, Kurukulasuriya 2006, Backes 2007, Hung 2009, Alponti 2011]; Sprague-Dawley rats [Ihara 2001]; male Wistar [Girardi 2008]; Wistar [Tsai 2006]; male Zucker diabetic rats [McKennon 2007]; Zucker rats [Augstein 2008]; male Fisher F344 rat [Byrd 2007]; Wistar rat [Eckhardt 2007]; Wistar rats [Yamazaki 2007]
Reaction and mechanism in Rattus norvegicus: release of an N-terminal dipeptide, Xaa-Yaa-/-Zaa-, from a polypeptide, preferentially when Yaa is Pro, provided Zaa is neither Pro nor hydroxyproline (cleaves dipeptides containing proline or alanine or one of several other amino acids at the penultimate position from the amino termini of substrates, contains a Ser-His-Asp catalytic triad, active site structure, the Glu-Glu motif is necessary for amino dipeptide selection) [Rosenblum 2003]
Natural substrates and products in Rattus norvegicus: obligatory role of the enzyme in renal handling of proline- and hydroxyproline-containing peptides [Tiruppathi 1990]; binding of dipeptidyl peptidase IV to fibronectin may play a role in interaction of hepatocytes with extracellular matrix in vivo and possibly in matrix assembly [Piazza 1989]; hemorphins may represent endogenous regulators of the enzyme activity [Cohen 2004]; enzyme is important for metabolic regulation [Rosenblum 2003]; DPP-4 plays a role in the control of immune function, inflammatory responses, and behavior [Drucker 2007]; CCL11 + H2O -> CCL11(3-74) + ? [Forssmann 2008]; glucagon-like peptide 1 + H2O -> ? [Connolly 2008, Fuchs 2009, Michel 2008, Gupta 2009b, Luft 2010]; glucose-dependent insulinotropic peptide + H2O -> ? [Connolly 2008, Thomas 2008]; glucagon-like peptide + H2O -> ? [Thomas 2008]; peptide YY + H2O -> peptide YY fragment 3-36 (high affinity substrate of DPP-IV) [Michel 2008]; beta-endorphin + H2O -> ? [Alponti 2011]; neuropeptide Y + H2O -> ? [Alponti 2011]
Substrates and products in Rattus norvegicus: Gly-Pro-4-nitroanilide + H2O -> Gly-Pro + 4-nitroaniline [Tiruppathi 1990, Kikuchi 1988, Hartel 1987, Heins 1984, Ikehara 1994, Cohen 2004, Dobers 2000]; Gly-Pro-4-methoxy-2-naphthylamide + H2O -> Gly-Pro + 4-methoxy-2-naphthylamine [Piazza 1989]; Arg-Pro-Lys-Pro + H2O -> ? [Kikuchi 1988]; Arg-Pro-Lys-Pro-Gln-Gln-Phe + H2O -> ? [Kikuchi 1988]; Arg-Pro-Lys-Pro-Gln-Gln-Phe-Phe-Gly -> Arg-Pro + Lys-Pro-Gln-Gln-Phe-Phe-Gly [Kikuchi 1988]; Arg-Pro-Lys-Pro-Gln-Gln-Phe-Phe-Gly + H2O -> ? [Kikuchi 1988]; Arg-Pro-Lys-Pro-Gln-Gln-Phe-Phe-Gly-Leu-Met-NH2 + H2O -> Arg-Pro + Lys-Pro-Gln-Gln-Phe-Phe-Gly-Leu-Met-NH2 [Kikuchi 1988]; Arg-Pro-Lys-Pro-Gln-Gln-Phe-Phe-Gly-Leu-Met-NH3 + H2O -> ? [Kikuchi 1988]; beta-casomorphin + H2O -> ? (beta-casomorphin from human, i.e. Tyr-Pro-Phe-Val-Glu-Pro-Ileu) [Kikuchi 1988]; beta-casomorphin + H2O -> ? (beta-casomorphin from bovine, i.e. Tyr-Pro-Phe-Val-Glu-Pro-Ile) [Kikuchi 1988]; Lys-Pro-Gln-Gln-Phe-Phe-Gly-Leu-Met-NH2 + H2O -> ? [Kikuchi 1988]; substance P + H2O -> Arg-Pro + Lys-Pro + ? [Kikuchi 1988]; Tyr-Pro-Phe + H2O -> ? [Kikuchi 1988]; Tyr-Pro-Phe-Pro + H2O -> ? [Kikuchi 1988]; Tyr-Pro-Phe-Pro-Gly + H2O -> ? [Kikuchi 1988]; Tyr-Pro-Phe-Val-Glu-Pro-Ile + H2O -> Tyr-Pro + Phe-Val-Glu-Pro-Ile [Kikuchi 1988]; Gly-Pro-2-naphthylamide + H2O -> Gly-Pro + 2-naphthylamine [Erickson 1983, Abe 2005]; Ala-Ala-2-naphthylamide + H2O -> Ala-Ala + 2-naphthylamine [Bella 1982]; Ala-Ala-Ala + H2O -> Ala-Ala + Ala (L-Ala-L-Ala-L-Ala) [Bella 1982]; Ala-Pro-Gly + H2O -> Ala-Pro + Gly [Bella 1982]; Gly-L-Ala-2-naphthylamide + H2O -> Gly-L-Ala + 2-naphthylamine [Bella 1982]; Gly-L-Pro-Gly-Gly + H2O -> ? [Bella 1982]; Gly-L-Pro-L-Ala + H2O -> Gly-L-Pro + L-Ala [Bella 1982]; Gly-Pro-2-naphthylamide + H2O -> Gly-Pro + 2-naphthylamine (L-Gly-Pro-2-naphthylamide) [Bella 1982]; Hly-Pro-2-naphthylamide -> ? [Bella 1982]; L-Leu-L-Ala-2-naphthylamide + H2O -> L-Leu-L-Ala + 2-naphthylamine [Bella 1982]; L-Leu-L-Leu-Gly + H2O -> ? [Bella 1982]; L-Leu-L-Leu-L-Leu + H2O -> ? [Bella 1982]; L-Leu-L-Pro-Gly-Gly + H2O -> ? [Bella 1982]; L-Lys-L-Ala-2-naphthylamide + H2O -> L-Lys-L-Ala + 2-naphthylamine [Bella 1982]; peptides with proline penultimate to the amino terminus are more favored substrates while those substrates having Leu at both the penultimate position and amino terminus Leu-Leu [Bella 1982]; Phe-Pro-2-naphthylamide + H2O -> Phe-Pro + 2-naphthylamine [Bella 1982]; Gly-Pro-4-methylcoumarin 7-amide + H2O -> Gly-Pro + 7-amino-4-methylcoumarin [Kyouden 1992, Sakashita 2006]
Substrates and products in Rattus norvegicus: Ala-Ala-4-nitroanilide + H2O -> Ala-Ala + 4-nitroaniline [Ikehara 1994]; Arg-Pro-4-nitroanilide + H2O -> Arg-Pro + 4-nitroaniline [Ikehara 1994]; Glu-Pro-4-nitroanilide + H2O -> Glu-Pro + 4-nitroaniline [Ikehara 1994]; Gly-Ala-4-nitroanilide + H2O -> Gly-Ala + 4-nitroaniline [Ikehara 1994]; Gly-hydroxyproline-4-nitroanilide + H2O -> Gly-hydroxyproline + 4-nitroaniline [Ikehara 1994]; Lys-Pro-4-nitroanilide + H2O -> Lys-Pro + 4-nitroaniline [Ikehara 1994]; hemorphin-4 + H2O -> YP + WT [Cohen 2004]; hemorphin-5 + H2O -> YP + WTQ [Cohen 2004]; hemorphin-7 + H2O -> YP + WTQRF [Cohen 2004]; LVV-hemorphin-7 and LVV-hemorphin-6 are no substrates for the enzyme [Cohen 2004]; Gly-Pro-7-amido-4-methylcoumarin + H2O -> Gly-Pro + 7-amino-4-methylcoumarin [Kondo 2007b, Sakashita 2007, Kondo 2008, Kirino 2009a]; Gly-Pro-p-nitroanilide + H2O -> Gly-Pro + p-nitroaniline [Tsai 2006]; Gly-Pro-4-methylcoumaryl-7-amide + H2O -> Gly-Pro + 7-amino-4-methylcoumarin [Yoshida 2007]; enterostatin + H2O -> ? [Green 2006b]; Gly-L-Pro-7-amido-4-methylcoumarin + H2O -> Gly-L-Pro + 7-amino-4-methylcoumarin [Matsuyama-Yokono 2008, Tsai 2009b, Forssmann 2008, Krupina 2009]; Gly-L-Pro-4-nitroanilide -> Gly-L-Pro + 4-nitroaniline [Jost 2009]; L-Ala-L-Pro-7-amido-4-methylcoumarin + H2O -> L-Ala-L-Pro + 7-amino-4-methylcoumarin [Lee 2008]; L-Ala-L-Pro-4-nitroanilide -> L-Ala-L-Pro + 4-nitroaniline [Connolly 2008]; H-Ala-L-Pro-7-amido-4-methylcoumarin + H2O -> H-Ala-L-Pro + 7-amino-4-methylcoumarin [Thomas 2008]; Gly-L-Pro-4-nitroanilide + H2O -> Gly-L-Pro + 4-nitroaniline [Kirino 2009b, Arscott 2009, Gomez 2013]; Gly-L-Pro-4-methoxy-beta-naphthylamide + H2O -> Gly-L-Pro + 4-methoxy-beta-naphthylamine [Alponti 2011]
Activators (+) in Rattus norvegicus: enzyme activity is increased to 166% in starved rats compared to feed rats [Ihara 2001]; CCL11 application leads to an up-regulation of DPPIV, which is not associated with negative feedback inhibition via DPPIV-cleaved CCL11(3-74) [Forssmann 2008]
Inhibitors (-) in Rattus norvegicus: Gly-Pro-Ala [Piazza 1989]; Val-Pro-Leu [Piazza 1989]; Cd2+ (1 mM) [Kikuchi 1988]; Co2+ (1 mM) [Kikuchi 1988]; diisopropyl fluorophosphate [Kikuchi 1988, Kyouden 1992]; Diprotin A [Kikuchi 1988, Umezawa 1984, Cohen 2004]; Hg2+ (1 mM) [Kikuchi 1988]; Ni2+ (1 mM) [Kikuchi 1988]; phenylmethylsulfonyl fluoride (slight) [Kikuchi 1988]; Zn2+ (1 mM) [Kikuchi 1988]; Diprotin B [Umezawa 1984]; Ala-Pro [Bella 1982]; Cd2+ [Bella 1982]; Hg2+ [Bella 1982]; L-His-L-Ala [Bella 1982]; L-Leu-L-Ala [Bella 1982]; L-Leu-L-Leu [Bella 1982]; L-Leu-L-Pro [Bella 1982]; L-Lys-L-Ala [Bella 1982]; L-Met-L-Ala [Bella 1982]; L-Met-L-Pro [Bella 1982]; L-Phe-L-Ala [Bella 1982]; L-Phe-L-Pro [Bella 1982]; L-Val-L-Ala [Bella 1982]; L-Val-L-Pro [Bella 1982]; L-Val-L-Val [Bella 1982]; Pro-Ala (hydrolysis of L-Pro-L-Ala) [Bella 1982]; Zn2+ [Bella 1982]; hemorphin-4 peptide (12% inhibition at 0.03 mM, endogenous blood-derived peptide belonging to the family of atypical opioidic peptides released from sequentially hydrolyzed hemoglobin, amino acid sequence YPWT, competitive) [Cohen 2004]; hemorphin-5 peptide (18% inhibition at 0.03 mM, endogenous blood-derived peptide belonging to the family of atypical opioidic peptides released from sequentially hydrolyzed hemoglobin, amino acid sequence YPWTQ, competitive) [Cohen 2004]; hemorphin-7 peptide (30% inhibition at 0.03 mM, endogenous blood-derived peptide belonging to the family of atypical opioidic peptides released from sequentially hydrolyzed hemoglobin, amino acid sequence YPWTQRF, selective and competitive) [Cohen 2004]; LVV-hemorphin-7 peptide (9% inhibition at 0.03 mM, endogenous blood-derived peptide belonging to the family of atypical opioidic peptides released from sequentially hydrolyzed hemoglobin, amino acid sequence LVVYPWTQRF, the additional leucine residue reduces the inhibitory potential) [Cohen 2004]; inhibitory mechanism, the N-terminus sequence of hemorphins influence the interaction between hemorphins and the enzyme [Cohen 2004]; VV-hemorphin-5 peptide (10% inhibition at 0.03 mM, endogenous blood-derived peptide belonging to the family of atypical opioidic peptides released from sequentially hydrolyzed hemoglobin, amino acid sequence VVYPWTQ) [Cohen 2004]; VV-hemorphin-6 peptide (15% inhibition at 0.03 mM, endogenous blood-derived peptide belonging to the family of atypical opioidic peptides released from sequentially hydrolyzed hemoglobin, amino acid sequence VVYPWTQR) [Cohen 2004]; VV-hemorphin-7 peptide (27% inhibition at 0.03 mM, endogenous blood-derived peptide belonging to the family of atypical opioidic peptides released from sequentially hydrolyzed hemoglobin, amino acid sequence VVYPWTQRF) [Cohen 2004]

References:
[Tiruppathi 1990] Tiruppathi, C.; Miyamoto, Y.; Ganapathy, V.; Roesel, R.A.; Whitford, G.M.; Leibach, F.H. Hydrolysis and transport of proline-containing peptides in renal brush-border membrane vesicles from dipeptidyl peptidase IV-positive and dipeptidyl peptidase IV-negative rat strains (1990), J. Biol. Chem., 265, 1476-1483.
[Ogata 1989] Ogata, S.; Misumi, Y.; Ikehara, Y. Primary structure of rat liver dipeptidyl peptidase IV deduced from its cDNA and identification of the NH2-terminal signal sequence as the membrane-anchoring domain (1989), J. Biol. Chem., 264, 3596-3601.
[Reuter 1989] Reuter, W.; Hartel, S.; Hanski, C.; Huhle, T.; Zimmer, T.; Gossrau, R. Biochemical properties of dipeptidyl peptidase IV in liver and hepatoma plasma membranes (1989), Adv. Enzyme Regul., 28, 253-269.
[Hong 1989] Hong, W.; Piazza, G.A.; Hixson, D.C.; Doyle, D. Expression of enzymatically active rat dipeptidyl peptidase IV in Chinese hamster ovary cells after transfection (1989), Biochemistry, 28, 8474-8479.
[Piazza 1989] Piazza, G.A.; Callanan, H.M.; Mowery, J.; Hixson, D.C. Evidence for a role of dipeptidyl peptidase IV in fibronectin-mediated interactions of hepatocytes with extracellular matrix (1989), Biochem. J., 262, 327-334.
[Kikuchi 1988] Kikuchi, M.; Fukuyama, K.; Epstein, W.L. Soluble dipeptidyl peptidase IV from terminal differentiated rat epidermal cells: purification and its activity on synthetic and natural peptides (1988), Arch. Biochem. Biophys., 266, 369-376.
[Yamashita 1988] Yamashita, K.; Tachibana, Y.; Matsuda, Y.; Katunuma, N.; Kochibe, N.; Kobata, A. Comparative studies of the sugar chains of aminopeptidase N and dipeptidylpeptidase IV purified from rat kidney brush-border membrane (1988), Biochemistry, 27, 5565-5573.
[Hartel 1987] Hartel, S.; Hanski, C.; Kreisel, W.; Hoffmann, C.; Mauck, J.; Reutter, W. Rapid purification of dipeptidyl peptidase IV from rat liver plasma membrane (1987), Biochim. Biophys. Acta, 924, 543-547.
[Hanski 1986] Hanski, C.; Zimmer, T.; Gossrau, R.; Reutter, W. Increased activity of dipeptidyl peptidase IV in serum of hepatoma-bearing rats coincides with the loss of the enzyme from the hepatoma plasma membrane (1986), Experientia, 42, 826-828.
[Bartles 1985] Bartles, J.R.; Braiterman, L.T.; Hubbard, A.L. Biochemical characterization of domain-specific glycoproteins of the rat hepatocyte plasma membrane (1985), J. Biol. Chem., 260, 12792-12802.
[Umezawa 1984] Umezawa, H.; Aoyagi, T.; Ogawa, K.; Naganawa, H.; Hamada, M.; Takeuchi, T. Diprotins A and B, inhibitors of dipeptidyl aminopeptidase IV, produced by bacteria (1984), J. Antibiot., 37, 422-425.
[Heins 1984] Heins, J.; Neubert, K.; Barth, A.; Canizaro, P.C.; Behal, F.J. Kinetic investigation of the hydrolysis of aminoacyl p-nitroanilides by dipeptidyl peptidase IV from human and pig kidney (1984), Biochim. Biophys. Acta, 785, 30-35.
[Miura 1983] Miura, S.; Song, I.S.; Morita, A.; Erickson, R.H.; Kim, Y.S. Distribution and biosynthesis of aminopeptidase N and dipeptidyl aminopeptidase IV in rat small intestine (1983), Biochim. Biophys. Acta, 761, 66-75.
[Erickson 1983] Erickson, R.H.; Bella, A.M.; Brophy, E.J.; Kobata, A.; Kim, Y.S. Purification and molecular characterization of rat intestinal brush border membrane dipeptidyl aminopeptidase IV (1983), Biochim. Biophys. Acta, 756, 258-265.
[Bella 1982] Bella, A.M.; Erickson, R.H.; Kim, Y.S. Rat intestinal brush border membrane dipeptidyl-aminopeptidase IV: kinetic properties and substrate specificities of the purified enzyme (1982), Arch. Biochem. Biophys., 218, 156-162.
[Kyouden 1992] Kyouden, T.; Himeno, M.; Ishikawa, T.; Ohsumi, Y.; Kato, K. Purification and characterization of dipeptidyl peptidase IV in rat liver lysosomal membranes (1992), J. Biochem., 111, 770-777.
[Volk 1983] Volk, B.A.; Kreisel, W.; K๖ttgen, E.; Gerok, W.; Reutter, W. Heterogeneous turnover of terminal and core sugars within the carbohydrate chain of dipeptidylaminopeptidase IV isolated from rat liver plasma membrane (1983), FEBS Lett., 163, 150-152.
[Ikehara 1994] Ikehara, Y.; Ogata, S.; Misumi, Y. Dipeptidyl-peptidase IV from rat liver (1994), Methods Enzymol., 244, 215-227.
[Cohen 2004] Cohen, M.; Fruitier-Arnaudin, I.; Piot, J.M. Hemorphins: substrates and/or inhibitors of dipeptidyl peptidase IV. Hemorphins N-terminus sequence influence on the interaction between hemorphins and DPPIV (2004), Biochimie, 86, 31-37.
[Rosenblum 2003] Rosenblum, J.S.; Kozarich, J.W. Prolyl peptidases: a serine protease subfamily with high potential for drug discovery (2003), Curr. Opin. Chem. Biol., 7, 496-504.
[Dobers 2000] Dobers, J.; Grams, S.; Reutter, W.; Fan, H. Roles of cysteines in rat dipeptidyl peptidase IV/CD26 in processing and proteolytic activity (2000), Eur. J. Biochem., 267, 5093-5100.
[Ihara 2001] Ihara, T.; Tsujikawa, T.; Fujiyama, Y.; Ueyama, H.; Bamba, T.; Ohkubo, I. Enhancement of brush border peptidase activity in rat jejunum during starvation (2001), Int. Congr. Ser., 1218, 389-393.
[Longenecker 2006] Longenecker, K.L.; Stewart, K.D.; Madar, D.J.; Jakob, C.G.; Fry, E.H.; Wilk, S.; Lin, C.W.; Ballaron, S.J.; Stashko, M.A.; Lubben, T.H.; Yong, H.; Pireh, D.; Pei, Z.; Basha, F.; Wiedeman, P.E.; von Geldern, T.W.; Trevillyan, J.M.; Stoll, V.S. Crystal structures of DPP-IV (CD26) from rat kidney exhibit flexible accommodation of peptidase-selective inhibitors (2006), Biochemistry, 45, 7474-7482.
[Abe 2005] Abe, M.; Akiyama, T.; Umezawa, Y.; Yamamoto, K.; Nagai, M.; Yamazaki, H.; Ichikawa, Y.; Muraoka, Y. Synthesis and biological activity of sulphostin analogues, novel dipeptidyl peptidase IV inhibitors (2005), Bioorg. Med. Chem., 13, 785-797.
[Sakashita 2006] Sakashita, H.; Akahoshi, F.; Kitajima, H.; Tsutsumiuchi, R.; Hayashi, Y. [(S)-gamma-(Arylamino)prolyl]thiazolidine compounds as a novel series of potent and stable DPP-IV inhibitors (2006), Bioorg. Med. Chem., 14, 3662-3671.
[Kim 2005] Kim, K.R.; Rhee, S.D.; Kim, H.Y.; Jung, W.H.; Yang, S.D.; Kim, S.S.; Ahn, J.H.; Cheon, H.G. KR-62436, 6-{2-[2-(5-cyano-4,5-dihydropyrazol-1-yl)-2-oxoethylamino]ethylamino}nicotinonitrile, is a novel dipeptidyl peptidase-IV (DPP-IV) inhibitor with anti-hyperglycemic activity (2005), Eur. J. Pharmacol., 518, 63-70.
[Bilodeau 2006] Bilodeau, N.; Fiset, A.; Poirier, G.G.; Fortier, S.; Gingras, M.C.; Lavoie, J.N.; Faure, R.L. Insulin-dependent phosphorylation of DPP IV in liver. Evidence for a role of compartmentalized c-Src (2006), FEBS J., 273, 992-1003.
[Girardi 2008] Girardi, A.C.; Fukuda, L.E.; Rossoni, L.V.; Malnic, G.; Reboucas, N.A. Dipeptidyl peptidase IV inhibition downregulates Na+ - H+ exchanger NHE3 in rat renal proximal tubule (2008), Am. J. Physiol. Renal Physiol., 294, F414-F422.
[Kondo 2007a] Kondo, T.; Nekado, T.; Sugimoto, I.; Ochi, K.; Takai, S.; Kinoshita, A.; Tajima, Y.; Yamamoto, S.; Kawabata, K.; Nakai, H.; Toda, M. Design and synthesis of new potent dipeptidyl peptidase IV inhibitors with enhanced ex vivo duration (2007), Bioorg. Med. Chem., 15, 2631-2650.
[Kondo 2007b] Kondo, T.; Sugimoto, I.; Nekado, T.; Ochi, K.; Ohtani, T.; Tajima, Y.; Yamamoto, S.; Kawabata, K.; Nakai, H.; Toda, M. Design and synthesis of long-acting inhibitors of dipeptidyl peptidase IV (2007), Bioorg. Med. Chem., 15, 2715-2735.
[Sakashita 2007] Sakashita, H.; Akahoshi, F.; Yoshida, T.; Kitajima, H.; Hayashi, Y.; Ishii, S.; Takashina, Y.; Tsutsumiuchi, R.; Ono, S. Lead optimization of [(S)-gamma-(arylamino)prolyl]thiazolidine focused on gamma-substituent: Indoline compounds as potent DPP-IV inhibitors (2007), Bioorg. Med. Chem., 15, 641-655.
[Kondo 2008] Kondo, T.; Nekado, T.; Sugimoto, I.; Ochi, K.; Takai, S.; Kinoshita, A.; Hatayama, A.; Yamamoto, S.; Kawabata, K.; Nakai, H.; Toda, M. Discovery of long-acting N-(cyanomethyl)-N-alkyl-L-prolinamide inhibitors of dipeptidyl peptidase IV (2008), Bioorg. Med. Chem., 16, 190-208.
[Tsai 2006] Tsai, T.Y.; Coumar, M.S.; Hsu, T.; Hsieh, H.P.; Chien, C.H.; Chen, C.T.; Chang, C.N.; Lo, Y.K.; Wu, S.H.; Huang, C.Y.; Huang, Y.W.; Wang, M.H.; Wu, H.Y.; Lee, H.J.; Chen, X.; Chao, Y.S.; Jiaang, W.T. Substituted pyrrolidine-2,4-dicarboxylic acid amides as potent dipeptidyl peptidase IV inhibitors (2006), Bioorg. Med. Chem. Lett., 16, 3268-3272.
[Kurukulasuriya 2006] Kurukulasuriya, R.; Rohde, J.J.; Szczepankiewicz, B.G.; Basha, F.; Lai, C.; Jae, H.S.; Winn, M.; Stewart, K.D.; Longenecker, K.L.; Lubben, T.W.; Ballaron, S.J.; Sham, H.L.; von Geldern, T.W. Xanthine mimetics as potent dipeptidyl peptidase IV inhibitors (2006), Bioorg. Med. Chem. Lett., 16, 6226-6230.
[Coumar 2007] Coumar, M.S.; Chang, C.N.; Chen, C.T.; Chen, X.; Chien, C.H.; Tsai, T.Y.; Cheng, J.H.; Wu, H.Y.; Han, C.H.; Wu, S.H.; Huang, Y.W.; Hsu, T.; Hsu, L.J.; Chao, Y.S.; Hsieh, H.P.; Jiaang, W.T. 3-[2-((2S)-2-Cyano-pyrrolidin-1-yl)-2-oxo-ethylamino]-3-methyl-butyramide analogues as selective DPP-IV inhibitors for the treatment of type-II diabetes (2007), Bioorg. Med. Chem. Lett., 17, 1274-1279.
[Backes 2007] Backes, B.J.; Longenecker, K.; Hamilton, G.L.; Stewart, K.; Lai, C.; Kopecka, H.; von Geldern, T.W.; Madar, D.J.; Pei, Z.; Lubben, T.H.; Zinker, B.A.; Tian, Z.; Ballaron, S.J.; Stashko, M.A.; Mika, A.K.; Beno, D.W.; Kempf-Grote, A.J.; Black-Schaefer, C.; Sham, H.L.; Trevillyan, J.M. Pyrrolidine-constrained phenethylamines: The design of potent, selective, and pharmacologically efficacious dipeptidyl peptidase IV (DPP4) inhibitors from a lead-like screening hit (2007), Bioorg. Med. Chem. Lett., 17, 2005-2012.
[Yoshida 2007] Yoshida, T.; Sakashita, H.; Akahoshi, F.; Hayashi, Y. [(S)-gamma-(4-Aryl-1-piperazinyl)-l-prolyl]thiazolidines as a novel series of highly potent and long-lasting DPP-IV inhibitors (2007), Bioorg. Med. Chem. Lett., 17, 2618-2621.
[Kim 2007] Kim, D.; Kowalchick, J.E.; Edmondson, S.D.; Mastracchio, A.; Xu, J.; Eiermann, G.J.; Leiting, B.; Wu, J.K.; Pryor, K.D.; Patel, R.A.; He, H.; Lyons, K.A.; Thornberry, N.A.; Weber, A.E. Triazolopiperazine-amides as dipeptidyl peptidase IV inhibitors: close analogs of JANUVIA (sitagliptin phosphate) (2007), Bioorg. Med. Chem. Lett., 17, 3373-3377.
[Biftu 2007a] Biftu, T.; Scapin, G.; Singh, S.; Feng, D.; Becker, J.W.; Eiermann, G.; He, H.; Lyons, K.; Patel, S.; Petrov, A.; Sinha-Roy, R.; Zhang, B.; Wu, J.; Zhang, X.; Doss, G.A.; Thornberry, N.A.; Weber, A.E. Rational design of a novel, potent, and orally bioavailable cyclohexylamine DPP-4 inhibitor by application of molecular modeling and X-ray crystallography of sitagliptin (2007), Bioorg. Med. Chem. Lett., 17, 3384-3387.
[Koo 2007] Koo, K.D.; Kim, M.J.; Kim, S.; Kim, K.H.; Hong, S.Y.; Hur, G.C.; Yim, H.J.; Kim, G.T.; Han, H.O.; Kwon, O.H.; Kwon, T.S.; Koh, J.S.; Lee, C.S. Synthesis, SAR, and X-ray structure of novel potent DPPIV inhibitors: oxadiazolyl ketones (2007), Bioorg. Med. Chem. Lett., 17, 4167-4172.
[Biftu 2007b] Biftu, T.; Feng, D.; Qian, X.; Liang, G.B.; Kieczykowski, G.; Eiermann, G.; He, H.; Leiting, B.; Lyons, K.; Petrov, A.; Sinha-Roy, R.; Zhang, B.; Scapin, G.; Patel, S.; Gao, Y.D.; Singh, S.; Wu, J.; Zhang, X.; Thornberry, N.A.; Weber, A.E. (3R)-4-[(3R)-3-Amino-4-(2,4,5-trifluorophenyl)butanoyl]-3-(2,2,2-trifluoroethyl)-1,4-diazepan-2-one, a selective dipeptidyl peptidase IV inhibitor for the treatment of type 2 diabetes (2007), Bioorg. Med. Chem. Lett., 17, 49-52.
[Chen 2007] Chen, P.; Caldwell, C.G.; Mathvink, R.J.; Leiting, B.; Marsilio, F.; Patel, R.A.; Wu, J.K.; He, H.; Lyons, K.A.; Thornberry, N.A.; Weber, A.E. Imidazopiperidine amides as dipeptidyl peptidase IV inhibitors for the treatment of diabetes (2007), Bioorg. Med. Chem. Lett., 17, 5853-5857.
[Corbett 2007] Corbett, J.W.; Dirico, K.; Song, W.; Boscoe, B.P.; Doran, S.D.; Boyer, D.; Qiu, X.; Ammirati, M.; Vanvolkenburg, M.A.; McPherson, R.K.; Parker, J.C.; Cox, E.D. Design and synthesis of potent amido- and benzyl-substituted cis-3-amino-4-(2-cyanopyrrolidide)pyrrolidinyl DPP-IV inhibitors (2007), Bioorg. Med. Chem. Lett., 17, 6707-6713.
[Edmondson 2008] Edmondson, S.D.; Wei, L.; Xu, J.; Shang, J.; Xu, S.; Pang, J.; Chaudhary, A.; Dean, D.C.; He, H.; Leiting, B.; Lyons, K.A.; Patel, R.A.; Patel, S.B.; Scapin, G.; Wu, J.K.; Beconi, M.G.; Thornberry, N.A.; Weber, A.E. Fluoroolefins as amide bond mimics in dipeptidyl peptidase IV inhibitors (2008), Bioorg. Med. Chem. Lett., 18, 2409-2413.
[Jackson 2008] Jackson, E.K.; Dubinion, J.H.; Mi, Z. Effects of dipeptidyl peptidase iv inhibition on arterial blood pressure (2008), Clin. Exp. Pharmacol. Physiol., 35, 29-34.
[Raun 2007] Raun, K.; von Voss, P.; Gotfredsen, C.F.; Golozoubova, V.; Rolin, B.; Knudsen, L.B. Liraglutide, a long-acting glucagon-like peptide-1 analog, reduces body weight and food intake in obese candy-fed rats, whereas a dipeptidyl peptidase-IV inhibitor, vildagliptin, does not (2007), Diabetes, 56, 8-15.
[Drucker 2007] Drucker, D.J. Dipeptidyl peptidase-4 inhibition and the treatment of type 2 diabetes: preclinical biology and mechanisms of action (2007), Diabetes Care, 30, 1335-1343.
[McKennon 2007] McKennon, S.A.; Campbell, R.K. The physiology of incretin hormones and the basis for DPP-4 inhibitors (2007), Diabetes Educ., 33, 55-66.
[Augstein 2008] Augstein, P.; Berg, S.; Heinke, P.; Altmann, S.; Salzsieder, E.; Demuth, H.U.; Freyse, E.J. Efficacy of the dipeptidyl peptidase IV inhibitor isoleucine thiazolidide (P32/98) in fatty Zucker rats with incipient and manifest impaired glucose tolerance (2008), Diabetes Obes. Metab., 10, 850-861.
[Beconi 2007] Beconi, M.G.; Reed, J.R.; Teffera, Y.; Xia, Y.Q.; Kochansky, C.J.; Liu, D.Q.; Xu, S.; Elmore, C.S.; Ciccotto, S.; Hora, D.F.; Stearns, R.A.; Vincent, S.H. Disposition of the dipeptidyl peptidase 4 inhibitor sitagliptin in rats and dogs (2007), Drug Metab. Dispos., 35, 525-532.
[Green 2006b] Green, B.D.; Flatt, P.R.; Bailey, C.J. Inhibition of dipeptidylpeptidase IV activity as a therapy of type 2 diabetes (2006), Expert. Opin. Emerg. Drugs, 11, 525-539.
[Byrd 2007] Byrd, J.B.; Shreevatsa, A.; Putlur, P.; Foretia, D.; McAlexander, L.; Sinha, T.; Does, M.D.; Brown, N.J. Dipeptidyl peptidase IV deficiency increases susceptibility to angiotensin-converting enzyme inhibitor-induced peritracheal edema (2007), J. Allergy Clin. Immunol., 120, 403-408.
[Zhai 2007] Zhai, W.; Cardell, M.; De Meester, I.; Augustyns, K.; Hillinger, S.; Inci, I.; Arni, S.; Jungraithmayr, W.; Scharpe, S.; Weder, W.; Korom, S. Intragraft DPP IV inhibition attenuates post-transplant pulmonary ischemia/reperfusion injury after extended ischemia (2007), J. Heart Lung Transplant., 26, 174-180.
[Madar 2006] Madar, D.J.; Kopecka, H.; Pireh, D.; Yong, H.; Pei, Z.; Li, X.; Wiedeman, P.E.; Djuric, S.W.; Von Geldern, T.W.; Fickes, M.G.; Bhagavatula, L.; McDermott, T.; Wittenberger, S.; Richards, S.J.; Longenecker, K.L.; Stewart, K.D.; Lubben, T.H.; Ballaron, S.J.; Stashko, M.A.; Long, M.A.; Wells, H.; Zinker, B.A. Discovery of (2-(4-((2-(2S,5R)-2-cyano-5-ethynyl-1-pyrrolidinyl)-2-oxoethyl)amino)-4-methyl-1-piperidinyl)-4-pyridinecarboxylic acid (ABT-279): a very potent, selective, effective, and well-tolerated inhibitor of dipeptidyl peptidase-IV, useful for the treatment of diabetes (2006), J. Med. Chem., 49, 6416-6420.
[Feng 2007] Feng, J.; Zhang, Z.; Wallace, M.B.; Stafford, J.A.; Kaldor, S.W.; Kassel, D.B.; Navre, M.; Shi, L.; Skene, R.J.; Asakawa, T.; Takeuchi, K.; Xu, R.; Webb, D.R.; Gwaltney, S.L. Discovery of alogliptin: a potent, selective, bioavailable, and efficacious inhibitor of dipeptidyl peptidase IV (2007), J. Med. Chem., 50, 2297-2300.
[Eckhardt 2007] Eckhardt, M.; Langkopf, E.; Mark, M.; Tadayyon, M.; Thomas, L.; Nar, H.; Pfrengle, W.; Guth, B.; Lotz, R.; Sieger, P.; Fuchs, H.; Himmelsbach, F. 8-(3-(R)-aminopiperidin-1-yl)-7-but-2-ynyl-3-methyl-1-(4-methyl-quinazolin-2-ylmethyl)-3,7-dihydropurine-2,6-dione (BI 1356), a highly potent, selective, long-acting, and orally bioavailable DPP-4 inhibitor for the treatment of type 2 diabetes (2007), J. Med. Chem., 50, 6450-6453.
[Kim 2008a] Kim, D.; Kowalchick, J.E.; Brockunier, L.L.; Parmee, E.R.; Eiermann, G.J.; Fisher, M.H.; He, H.; Leiting, B.; Lyons, K.; Scapin, G.; Patel, S.B.; Petrov, A.; Pryor, K.D.; Roy, R.S.; Wu, J.K.; Zhang, X.; Wyvratt, M.J.; Zhang, B.B.; Zhu, L.; Thornberry, N.A.; Weber, A.E. Discovery of potent and selective dipeptidyl peptidase IV inhibitors derived from beta-aminoamides bearing subsituted triazolopiperazines (2008), J. Med. Chem., 51, 589-602.
[Yamazaki 2007] Yamazaki, K.; Yasuda, N.; Inoue, T.; Yamamoto, E.; Sugaya, Y.; Nagakura, T.; Shinoda, M.; Clark, R.; Saeki, T.; Tanaka, I. Effects of the combination of a dipeptidyl peptidase IV inhibitor and an insulin secretagogue on glucose and insulin levels in mice and rats (2007), J. Pharmacol. Exp. Ther., 320, 738-746.
[Jackson 2007] Jackson, E.K.; Zhang, M.; Liu, W.; Mi, Z. Inhibition of renal dipeptidyl peptidase IV enhances peptide YY1-36-induced potentiation of angiotensin II-mediated renal vasoconstriction in spontaneously hypertensive rats (2007), J. Pharmacol. Exp. Ther., 323, 431-437.
[Zhai 2006] Zhai, W.; Cardell, M.; De Meester, I.; Augustyns, K.; Hillinger, S.; Inci, I.; Arni, S.; Jungraithmayr, W.; Scharpe, S.; Weder, W.; Korom, S. Ischemia/reperfusion injury: The role of CD26/dipeptidyl-peptidase-IV-inhibition in lung transplantation (2006), Transplant. Proc., 38, 3369-3371.
[Matsuyama-Yokono 2008] Matsuyama-Yokono, A.; Tahara, A.; Nakano, R.; Someya, Y.; Nagase, I.; Hayakawa, M.; Shibasaki, M. ASP8497 is a novel selective and competitive dipeptidyl peptidase-IV inhibitor with antihyperglycemic activity (2008), Biochem. Pharmacol., 76, 98-107.
[Jost 2009] Jost, M.M.; Lamerz, J.; Tammen, H.; Menzel, C.; De Meester, I.; Lambeir, A.M.; Augustyns, K.; Scharpe, S.; Zucht, H.D.; Rose, H.; Juergens, M.; Schulz-Knappe, P.; Budde, P. In vivo profiling of DPP4 inhibitors reveals alterations in collagen metabolism and accumulation of an amyloid peptide in rat plasma (2009), Biochem. Pharmacol., 77, 228-237.
[Eckhardt 2008] Eckhardt, M.; Hauel, N.; Himmelsbach, F.; Langkopf, E.; Nar, H.; Mark, M.; Tadayyon, M.; Thomas, L.; Guth, B.; Lotz, R. 3,5-Dihydro-imidazo[4,5-d]pyridazin-4-ones: a class of potent DPP-4 inhibitors (2008), Bioorg. Med. Chem. Lett., 18, 3158-3162.
[Tsai 2009a] Tsai, T.Y.; Hsu, T.; Chen, C.T.; Cheng, J.H.; Chiou, M.C.; Huang, C.H.; Tseng, Y.J.; Yeh, T.K.; Huang, C.Y.; Yeh, K.C.; Huang, Y.W.; Wu, S.H.; Wang, M.H.; Chen, X.; Chao, Y.S.; Jiaang, W.T. Rational design and synthesis of potent and long-lasting glutamic acid-based dipeptidyl peptidase IV inhibitors (2009), Bioorg. Med. Chem. Lett., 19, 1908-1912.
[Tsai 2009b] Tsai, T.Y.; Hsu, T.; Chen, C.T.; Cheng, J.H.; Yeh, T.K.; Chen, X.; Huang, C.Y.; Chang, C.N.; Yeh, K.C.; Hsieh, S.H.; Chien, C.H.; Chang, Y.W.; Huang, C.H.; Huang, Y.W.; Huang, C.L.; Wu, S.H.; Wang, M.H.; Lu, C.T.; Chao, Y.S.; Jiaang, W.T. Novel trans-2-aryl-cyclopropylamine analogues as potent and selective dipeptidyl peptidase IV inhibitors (2009), Bioorg. Med. Chem., 17, 2388-2399.
[Lee 2008] Lee, B.; Shi, L.; Kassel, D.B.; Asakawa, T.; Takeuchi, K.; Christopher, R.J. Pharmacokinetic, pharmacodynamic, and efficacy profiles of alogliptin, a novel inhibitor of dipeptidyl peptidase-4, in rats, dogs, and monkeys (2008), Eur. J. Pharmacol., 589, 306-314.
[Forssmann 2008] Forssmann, U.; Stoetzer, C.; Stephan, M.; Kruschinski, C.; Skripuletz, T.; Schade, J.; Schmiedl, A.; Pabst, R.; Wagner, L.; Hoffmann, T.; Kehlen, A.; Escher, S.E.; Forssmann, W.G.; Elsner, J.; von Hoersten, S. Inhibition of CD26/dipeptidyl peptidase IV enhances CCL11/eotaxin-mediated recruitment of eosinophils in vivo (2008), J. Immunol., 181, 1120-1127.
[Connolly 2008] Connolly, B.A.; Sanford, D.G.; Chiluwal, A.K.; Healey, S.E.; Peters, D.E.; Dimare, M.T.; Wu, W.; Liu, Y.; Maw, H.; Zhou, Y.; Li, Y.; Jin, Z.; Sudmeier, J.L.; Lai, J.H.; Bachovchin, W.W. Dipeptide boronic acid inhibitors of dipeptidyl peptidase IV: determinants of potency and in vivo efficacy and safety (2008), J. Med. Chem., 51, 6005-6013.
[Fuchs 2009] Fuchs, H.; Tillement, J.P.; Urien, S.; Greischel, A.; Roth, W. Concentration-dependent plasma protein binding of the novel dipeptidyl peptidase 4 inhibitor BI 1356 due to saturable binding to its target in plasma of mice, rats and humans (2009), J. Pharm. Pharmacol., 61, 55-62.
[Thomas 2008] Thomas, L.; Eckhardt, M.; Langkopf, E.; Tadayyon, M.; Himmelsbach, F.; Mark, M. (R)-8-(3-amino-piperidin-1-yl)-7-but-2-ynyl-3-methyl-1-(4-methyl-quinazolin-2-ylmethyl)-3,7-dihydro-purine-2,6-dione (BI 1356), a novel xanthine-based dipeptidyl peptidase 4 inhibitor, has a superior potency and longer duration of action compared with oth (2008), J. Pharmacol. Exp. Ther., 325, 175-182.
[Michel 2008] Michel, M.C.; Fliers, E.; Van Noorden, C.J. Dipeptidyl peptidase IV inhibitors in diabetes: more than inhibition of glucagon-like peptide-1 metabolism? (2008), Naunyn Schmiedebergs Arch. Pharmacol., 377, 205-207.
[Kirino 2009a] Kirino, Y.; Kamimoto, T.; Sato, Y.; Kawazoe, K.; Minakuchi, K.; Nakahori, Y. Increased plasma dipeptidyl peptidase IV (DPP IV) activity and decreased DPP IV activity of visceral but not subcutaneous adipose tissue in impaired glucose tolerance rats induced by high-fat or high-sucrose diet (2009), Biol. Pharm. Bull., 32, 463-467.
[Nordhoff 2009a] Nordhoff, S.; Cerezo-Galvez, S.; Deppe, H.; Hill, O.; Lopez-Canet, M.; Rummey, C.; Thiemann, M.; Matassa, V.G.; Edwards, P.J.; Feurer, A. Discovery of beta-homophenylalanine based pyrrolidin-2-ylmethyl amides and sulfonamides as highly potent and selective inhibitors of dipeptidyl peptidase IV (2009), Bioorg. Med. Chem. Lett., 19, 4201-4203.
[Gupta 2009b] Gupta, R.C.; Chhipa, L.; Mandhare, A.B.; Zambad, S.P.; Chauthaiwale, V.; Nadkarni, S.S.; Dutt, C. Novel N-substituted 4-hydrazino piperidine derivative as a dipeptidyl peptidase IV inhibitor (2009), Bioorg. Med. Chem. Lett., 19, 5021-5025.
[Yeh 2010] Yeh, T.K.; Tsai, T.Y.; Hsu, T.; Cheng, J.H.; Chen, X.; Song, J.S.; Shy, H.S.; Chiou, M.C.; Chien, C.H.; Tseng, Y.J.; Huang, C.Y.; Yeh, K.C.; Huang, Y.L.; Huang, C.H.; Huang, Y.W.; Wang, M.H.; Tang, H.K.; Chao, Y.S.; Chen, C.T.; Jiaang, W.T. (2S,4S)-1-[2-(1,1-dimethyl-3-oxo-3-pyrrolidin-1-yl-propylamino)acetyl]-4-fluoro-pyrrolidine-2-carbonitrile: a potent, selective, and orally bioavailable dipeptide-derived inhibitor of dipeptidyl peptidase IV (2010), Bioorg. Med. Chem. Lett., 20, 3596-3600.
[Krupina 2009] Krupina, N.A.; Kushnareva, E.Y.; Khlebnikova, N.N.; Zolotov, N.N.; Kryzhanovskii, G.N. Behavioral changes in rats induced by a dipeptidyl peptidase IV inhibitor methionyl-2(S)-cyanopyrrolidine: experimental model of anxiety-depression disorder (2009), Bull. Exp. Biol. Med., 147, 285-290.
[Luft 2010] Luft, V.C.; Schmidt, M.I.; Pankow, J.S.; Hoogeveen, R.C.; Couper, D.; Heiss, G.; Duncan, B.B.; Duncan, B.B. Dipeptidyl peptidase IV and incident diabetes: the Atherosclerosis Risk in Communities (ARIC) study (2010), Diabetes Care, 33, 1109-1111.
[Kiraly 2009] Kiraly, K.; Szalay, B.; Szalai, J.; Barna, I.; Gyires, K.; Verbeken, M.; Ronai, A.Z. Intrathecally injected Ile-Pro-Ile, an inhibitor of membrane ectoenzyme dipeptidyl peptidase IV, is antihyperalgesic in rats by switching the enzyme from hydrolase to synthase functional mode to generate endomorphin 2 (2009), Eur. J. Pharmacol., 620, 21-26.
[Hung 2009] Hung, T.T.; Wu, J.Y.; Liu, J.F.; Cheng, H.C. Epitope analysis of the rat dipeptidyl peptidase IV monoclonal antibody 6A3 that blocks pericellular fibronectin-mediated cancer cell adhesion (2009), FEBS J., 276, 6548-6559.
[Kirino 2009b] Kirino, Y.; Sato, Y.; Kamimoto, T.; Kawazoe, K.; Minakuchi, K.; Nakahori, Y. Interrelationship of dipeptidyl peptidase IV (DPP4) with the development of diabetes, dyslipidaemia and nephropathy: A streptozotocin-induced model using wild-type and DPP4-deficient rats (2009), J. Endocrinol., 200, 53-61.
[Alponti 2011] Alponti, R.F.; Frezzatti, R.; Barone, J.M.; Alegre, V.D.; Silveira, P.F. Dipeptidyl peptidase IV in the hypothalamus and hippocampus of monosodium glutamate obese and food-deprived rats (2011), Metab. Clin. Exp., 60, 234-242.
[Arscott 2009] Arscott, W.; LaBauve, A.; May, V.; Wesley, U. Suppression of neuroblastoma growth by dipeptidyl peptidase IV: Relevance of chemokine regulation and caspase activation (2009), Oncogene, 28, 479-491.
[Ikuma 2015] Ikuma, Y.; Hochigai, H.; Kimura, H.; Nunami, N.; Kobayashi, T.; Uchiyama, K.; Umezome, T.; Sakurai, Y.; Sawada, N.; Tadano, J.; Sugaru, E.; Ono, M.; Hirose, Y.; Nakahira, H. Discovery of 3H-imidazo[4,5-c]quinolin-4(5H)-ones as potent and selective dipeptidyl peptidase IV (DPP-4) inhibitors: Use of a carboxylate prodrug to improve bioavailability (2015), Bioorg. Med. Chem., 23, 779-790.
[Gomez 2013] Gomez, H.; Chappe, M.; Valiente, P.A.; Pons, T.; Chavez, M.d.e..L.; Charli, J.L.; Pascual, I. Effect of zinc and calcium ions on the rat kidney membrane-bound form of dipeptidyl peptidase IV (2013), J. Biosci., 38, 461-469.
[Röhnert 2012] Röhnert, P.; Schmidt, W.; Emmerlich, P.; Goihl, A.; Wrenger, S.; Bank, U.; Nordhoff, K.; Täger, M.; Ansorge, S.; Reinhold, D.; Striggow, F. Dipeptidyl peptidase IV, aminopeptidase N and DPIV/APN-like proteases in cerebral ischemia (2012), J. Neuroinflammation, 9, 44.